Peptidoglycan biosynthesis in Stenotrophomonas maltophilia (strain R551-3)

Class: Cell wall biogenesis

Member: UDP-N-acetylglucosamine 1-carboxyvinyltransferase, gene murA (Smal_0961), UniProt B4SN21, EC 2.5.1.7
  phosphoenolpyruvate + UDP-N-acetyl-alpha-D-glucosamine = UDP-N-acetyl-3-O-(1-carboxyvinyl)-alpha-D-glucosamine + phosphate [RHEA:18681]
  Location: Cytoplasm
  Function: Cell wall formation. Adds enolpyruvyl to UDP-N-acetylglucosamine.
  Evidence for the pathway: by sequence model
Member: UDP-N-acetylmuramate--L-alanine ligase, gene murC (Smal_0603), UniProt B4SJX6, EC 6.3.2.8
  UDP-N-acetyl-alpha-D-muramate + L-alanine + ATP = UDP-N-acetyl-alpha-D-muramoyl-L-alanine + ADP + phosphate + H(+) [RHEA:23372]
  Location: Cytoplasm
  Function: Cell wall formation.
  Evidence for the pathway: by sequence model
